MNXR96175: UDP-GlcNAc:betaGal beta-1,3-N-acetylglucosaminyltransferase 3, Golgi apparatus

Reaction: UDP (MNXM1102128) + (Gal)3 (GalNAc)1 (Glc)1 (GlcNAc)1 (LFuc)1 (Cer)1 (MNXM1104471) = UDP-alpha-D-galactose (MNXM1104754) + (Gal)2 (GalNAc)1 (Glc)1 (GlcNAc)1 (LFuc)1 (Cer)1 (MNXM9469)
Not balanced or not checked.
Compounds:
- UDP (MNXM1102128; chebi:58223), C9H11N2O12P2, charge -3, SMILES O=C1C=CN([C@@H]2O[C@H](COP(=O)([O-])OP(=O)([O-])[O-])[C@@H](O)[C@H]2O)C(=O)N1
- (Gal)3 (GalNAc)1 (Glc)1 (GlcNAc)1 (LFuc)1 (Cer)1 (MNXM1104471; biggM:galacgalfuc12gal14acglcgalgluside_hs), C65H112N3O37*, charge 0, SMILES [*]C(=O)N[C@@H](CO[C@@H]1O[C@H](CO)[C@@H](O[C@@H]2O[C@H](CO)[C@H](O[C@H]3O[C@H](CO)[C@H](O)[C@H](O[C@@H]4O[C@H](CO)[C@@H](O)[C@H](O[C@@H]5O[C@H](CO)[C@H](O)[C@H](O[C@H]6O[C@H](CO)[C@H](O)[C@H](O)[C@H]6NC(C)=O)[C@H]5O[C@@H]5O[C@@H](C)[C@@H](O)[C@@H](O)[C@@H]5O)[C@H]4NC(C)=O)[C@H]3O)[C@H](O)[C@H]2O)[C@H](O)[C@H]1O)[C@H](O)/C=C/CCCCCCCCCCCCC
- UDP-alpha-D-galactose (MNXM1104754; chebi:66914), C15H22N2O17P2, charge -2, SMILES O=C1C=CN([C@@H]2O[C@H](COP(=O)([O-])OP(=O)([O-])O[C@H]3O[C@H](CO)[C@H](O)[C@H](O)[C@H]3O)[C@@H](O)[C@H]2O)C(=O)N1
- (Gal)2 (GalNAc)1 (Glc)1 (GlcNAc)1 (LFuc)1 (Cer)1 (MNXM9469; biggM:acgalfuc12gal14acglcgalgluside_hs), C59H102N3O32*, charge 0, SMILES [*]C(=O)N[C@@H](CO[C@@H]1O[C@H](CO)[C@@H](O[C@@H]2O[C@H](CO)[C@H](O)[C@H](O[C@@H]3O[C@H](CO)[C@@H](O)[C@H](O[C@@H]4O[C@H](CO)[C@H](O)[C@H](O[C@H]5O[C@H](CO)[C@H](O)[C@H](O)[C@H]5NC(C)=O)[C@H]4O[C@@H]4O[C@@H](C)[C@@H](O)[C@@H](O)[C@@H]4O)[C@H]3NC(C)=O)[C@H]2O)[C@H](O)[C@H]1O)[C@H](O)/C=C/CCCCCCCCCCCCC

The same reaction in each source database:
- BiGG B3GNT311g (UDP-GlcNAc:betaGal beta-1,3-N-acetylglucosaminyltransferase 3, Golgi apparatus): H+ + (Gal)3 (GalNAc)1 (Glc)1 (GlcNAc)1 (LFuc)1 (Cer)1 + UDP C9H11N2O12P2 = UDPgalactose + (Gal)2 (GalNAc)1 (Glc)1 (GlcNAc)1 (LFuc)1 (Cer)1
